Curated model of A. baumannii AYE (BioModels MODEL2406250007): Fructose and mannose metabolism
Organism: Acinetobacter baumannii AYE
6 reactions and 16 genes.

1. Phosphomannomutase, EC 5.4.2.8
   D-Mannose 1-phosphate <-> D-Mannose 6-phosphate  (cytosol)
   Genes: ABAYE_RS14575 or ABAYE_RS18855

2. Mannose-6-phosphate isomerase, EC 5.3.1.8
   D-Mannose 6-phosphate <-> D-Fructose 6-phosphate  (cytosol)

3. D Fructose 1 phosphate D glyceraldehyde 3 phosphate lyase, EC 4.1.2.13
   D-Fructose 1-phosphate -> Dihydroxyacetone phosphate + D-Glyceraldehyde  (cytosol)
   Genes: ABAYE_RS10665

4. L-fuculose 1-phosphate aldolase, EC 4.1.2.17
   L-Fuculose 1-phosphate <-> Dihydroxyacetone phosphate + L-Lactaldehyde  (cytosol)
   Genes: ABAYE_RS18215

5. Fructose-1-phosphate kinase, EC 2.7.1.56
   ATP + D-Fructose 1-phosphate -> ADP + D-Fructose 1,6-bisphosphate + H+  (cytosol)
   Genes: ABAYE_RS08395

6. L-sorbosone dehydrogenase
   NADP+ + D-Sorbitol 6-phosphate <-> H+ + NADPH + Sorbose 1-phosphate  (cytosol)
   Genes: ABAYE_RS00775 or ABAYE_RS01085 or ABAYE_RS02940 or ABAYE_RS07200 or ABAYE_RS12975 or ABAYE_RS13055 or ABAYE_RS13080 or ABAYE_RS13105 or ABAYE_RS14190 or ABAYE_RS15895 or ABAYE_RS16800

Genes: ABAYE_RS14575, ABAYE_RS18855, ABAYE_RS10665, ABAYE_RS08395, ABAYE_RS18215, ABAYE_RS00775, ABAYE_RS01085, ABAYE_RS02940, ABAYE_RS07200, ABAYE_RS12975, ABAYE_RS13055, ABAYE_RS13080, ABAYE_RS13105, ABAYE_RS14190, ABAYE_RS15895, ABAYE_RS16800